SynGO synapse annotation of Ptprd
GO-CAM causal activity model. Organism: Mus musculus.
Rationale: PTPRD was present in neurons of the visual system during development and is localized to presynaptic terminals. 26/01/2018 Pim - Literal: "To determine whether RPTPδ is present in presynaptic terminals of RGC and dLGN neurons in vivo, we carried out immunostaining at P6 in the SC and VC, respectively, against VGlut2 and RPTPδ and observed punctate staining for RPTPδ that colocalized with VGlut2 (Figures 7B and 7K, top). Thus, RPTPδ is present in neurons of the visual system during development and is localized to presynaptic terminals, placing it in the right place at the right time to mediate Gpc4-induced release of NP1." - Based on the known transmembrane topology of the protein, the "integral component of ... membrane" term was chosen.. Experimental description: Methods Immunostaining and Imaging in Mouse Brain Tissue Immunostaining of fresh frozen tissue was performed immediately following brain sectioning.
Gene products: Ptprd

Annotated activities:
1. activity of Ptprd [PMID 29024665]
   occurs in: presynaptic membrane (part of glutamatergic synapse (part of retina)) [PMID 29024665]